4alpha-hydroxymethyl-4beta-methyl-5alpha-cholesta-8-en-3beta-ol (cpd25359) in ModelSEED biochemistry

formula C29H50O2, charge 0, mass 430.0; SMILES CC(C)CCC[C@@H](C)[C@H]1CC[C@H]2C3=C(CC[C@]12C)[C@@]1(C)CC[C@H](O)[C@@](C)(CO)[C@@H]1CC3; InChIKey UVSRXDFMOZKKGE-WKYRUEGDSA-N

Synonyms: (3beta,4alpha,5alpha)-4-(hydroxymethyl)-4-methylcholest-8-en-3-ol; 4alpha-(hydroxymethyl)-4-methyl-5alpha-cholest-8-en-3beta-ol; 4alpha-hydroxymethyl-4beta-methyl-5alpha-cholest-8-en-3beta-ol

MetaCyc CPD-8611; ChEBI 87045

Formed in:
- O2 + H+ + 4,4-Dimethyl-5alpha-cholesta-8-en-3beta-ol + NADH-P-OR-NOP <=> H2O + 4alpha-hydroxymethyl-4beta-methyl-5alpha-cholesta-8-en-3beta-ol + NAD-P-OR-NOP (rxn26797, EC 1.14.13.72)
- NADH + O2 + 4,4-Dimethyl-5alpha-cholesta-8-en-3beta-ol => NAD + 4alpha-hydroxymethyl-4beta-methyl-5alpha-cholesta-8-en-3beta-ol (rxn31017)
- NADPH + O2 + 4,4-Dimethyl-5alpha-cholesta-8-en-3beta-ol => NADP + 4alpha-hydroxymethyl-4beta-methyl-5alpha-cholesta-8-en-3beta-ol (rxn31018)
- NADPH + O2 + H+ + 4,4-Dimethyl-5alpha-cholesta-8-en-3beta-ol => H2O + NADP + 4alpha-hydroxymethyl-4beta-methyl-5alpha-cholesta-8-en-3beta-ol (rxn37461, EC 1.14.13.72)
- NADH + O2 + H+ + 4,4-Dimethyl-5alpha-cholesta-8-en-3beta-ol => H2O + NAD + 4alpha-hydroxymethyl-4beta-methyl-5alpha-cholesta-8-en-3beta-ol (rxn37462, EC 1.14.13.72)
- O2 + 2 H+ + 4,4-Dimethyl-5alpha-cholesta-8-en-3beta-ol + 2 FERROCYTOCHROME-B5 <=> H2O + 4alpha-hydroxymethyl-4beta-methyl-5alpha-cholesta-8-en-3beta-ol + 2 FERRICYTOCHROME-B5 (rxn43332)
- O2 + 2 H+ + 4,4-Dimethyl-5alpha-cholesta-8-en-3beta-ol + 2 Fe(II)-[cytochrome b5] <=> H2O + 4alpha-hydroxymethyl-4beta-methyl-5alpha-cholesta-8-en-3beta-ol + 2 Fe(III)-[cytochrome b5] (rxn52353)
Consumed in:
- O2 + H+ + 4alpha-hydroxymethyl-4beta-methyl-5alpha-cholesta-8-en-3beta-ol + NADH-P-OR-NOP <=> 2 H2O + 4alpha-formyl-4beta-methyl-5alpha-cholesta-8-en-3beta-ol + NAD-P-OR-NOP (rxn26806, EC 1.14.13.72)
- NADH + O2 + 4alpha-hydroxymethyl-4beta-methyl-5alpha-cholesta-8-en-3beta-ol <=> NAD + 4alpha-formyl-4beta-methyl-5alpha-cholesta-8-en-3beta-ol (rxn31019)
- NADPH + O2 + 4alpha-hydroxymethyl-4beta-methyl-5alpha-cholesta-8-en-3beta-ol <=> NADP + 4alpha-formyl-4beta-methyl-5alpha-cholesta-8-en-3beta-ol (rxn31020)
- NADPH + O2 + H+ + 4alpha-hydroxymethyl-4beta-methyl-5alpha-cholesta-8-en-3beta-ol => 2 H2O + NADP + 4alpha-formyl-4beta-methyl-5alpha-cholesta-8-en-3beta-ol (rxn37467, EC 1.14.13.72)
- NADH + O2 + H+ + 4alpha-hydroxymethyl-4beta-methyl-5alpha-cholesta-8-en-3beta-ol => 2 H2O + NAD + 4alpha-formyl-4beta-methyl-5alpha-cholesta-8-en-3beta-ol (rxn37468, EC 1.14.13.72)
- O2 + 2 H+ + 4alpha-hydroxymethyl-4beta-methyl-5alpha-cholesta-8-en-3beta-ol + 2 FERROCYTOCHROME-B5 <=> 2 H2O + 4alpha-formyl-4beta-methyl-5alpha-cholesta-8-en-3beta-ol + 2 FERRICYTOCHROME-B5 (rxn40495)
- O2 + 2 H+ + 4alpha-hydroxymethyl-4beta-methyl-5alpha-cholesta-8-en-3beta-ol + 2 Fe(II)-[cytochrome b5] <=> 2 H2O + 4alpha-formyl-4beta-methyl-5alpha-cholesta-8-en-3beta-ol + 2 Fe(III)-[cytochrome b5] (rxn52354)